Sclerostin domain-containing protein 1 (gene SOSTDC1, UniProt Q6X4U4, HMDBP14470); also called Ectodermal BMP inhibitor, Uterine sensitization-associated gene 1 protein, Ectodin, USAG-1

Organism: Homo sapiens
Specific function: May be involved in the onset of endometrial receptivity for implantation/sensitization for the decidual cell reaction Enhances Wnt signaling and inhibits TGF-beta signaling (By similarity). Directly antagonizes activity of BMP2, BMP4, BMP6 and BMP7 in a dose-dependent manner.
Domains: Sclerostin (PF05463)

Associated metabolites:
TGF-beta

Gene Ontology:
Biological process: pattern specification process; hair follicle morphogenesis; odontogenesis of dentin-containing tooth; negative regulation of Wnt receptor signaling pathway; negative regulation of myoblast differentiation; Wnt receptor signaling pathway; negative regulation of canonical Wnt receptor signaling pathway; negative regulation of BMP signaling pathway; mammary gland bud morphogenesis; negative regulation of cell fate commitment; negative regulation of determination of dorsal identity
Cellular component: extracellular space
Molecular function: BMP binding; BMP receptor activity

References:
PMID 14702039, PMID 15489334, PMID 17974005, PMID 15340161, PMID 12853948, PMID 15020244, PMID 14623234